Relations of Homo sapiens DMP1 in Comparative Toxicogenomics Database, through Pathway Commons
This database curates links between chemicals and genes. Its gene-to-gene pairs are inferred by rule, often only because both genes are linked to the same chemical, so the cited papers may not show a direct effect.

DMP1 has its expression controlled by INS [PMID 25932594].
DMP1 is affected by 4,4'-sulfonyldiphenol [PMID 30951980, 33476716]; CGP 52608 [PMID 28238834]; L-ascorbic acid [PMID 25932594]; L-ascorbic acid 2-phosphate [PMID 35738543]; Rosiglitazone [PMID 25932594]; S-(1,2-dichlorovinyl)-L-cysteine [PMID 35811015]; benzo[a]pyrene [PMID 27901495]; bexarotene [PMID 25932594]; cannabidiol [PMID 33872753]; dexamethasone [PMID 25932594, 35738543]; glycerol 2-phosphate [PMID 25932594, 35738543]; lead nitrate [PMID 35738543]; phosphate [PMID 20185895]; phosphonoformic acid [PMID 20185895]; tributylstannane [PMID 25932594].
DMP1 is in a complex with RORA.